Pathway: glycerophospholipid metabolism
Organism: Pseudomonas aeruginosa (strain ATCC 15692 / DSM 22644 / CIP 104116 / JCM 14847 / LMG 12228 / 1C / PRS 101 / PAO1)

Class: Membrane lipid metabolism

Member: Glycerol-3-phosphate dehydrogenase [NAD(P)+], gene gpsA (PA1614), UniProt Q9I3A8, EC 1.1.1.94
  dihydroxyacetone phosphate + NADH + H(+) => sn-glycerol 3-phosphate + NAD(+) [RHEA:11092]
  dihydroxyacetone phosphate + NADPH + H(+) => sn-glycerol 3-phosphate + NADP(+) [RHEA:11096]
  Location: Cytoplasm
  Evidence for the pathway: by sequence model
